MNXR195416: (S)-acetoin:NAD+ oxidoreductase

Reaction: NADH (MNXM10) + diacetyl (MNXM1467) + H(+) (MNXM1) = (S)-acetoin (MNXM1137654) + NAD(+) (MNXM8)
Mass and charge balanced.
Compounds:
- NADH (MNXM10; chebi:57945), C21H27N7O14P2, charge -2, SMILES NC(=O)C1=CN([C@@H]2O[C@H](COP(=O)([O-])OP(=O)([O-])OC[C@H]3O[C@@H](N4C=NC5=C4N=CN=C5N)[C@H](O)[C@@H]3O)[C@@H](O)[C@H]2O)C=CC1
- diacetyl (MNXM1467; chebi:16583), C4H6O2, charge 0, SMILES CC(=O)C(C)=O
- H(+) (MNXM1; mnx:PROTON), H, charge 1, SMILES [H+]
- (S)-acetoin (MNXM1137654; chebi:15687), C4H8O2, charge 0, SMILES CC(=O)[C@H](C)O
- NAD(+) (MNXM8; chebi:57540), C21H26N7O14P2, charge -1, SMILES NC(=O)C1=CC=C[N+]([C@@H]2O[C@H](COP(=O)([O-])OP(=O)([O-])OC[C@H]3O[C@@H](N4C=NC5=C4N=CN=C5N)[C@H](O)[C@@H]3O)[C@@H](O)[C@H]2O)=C1
EC numbers: 1.1.1.304 (diacetyl reductase [(S)-acetoin forming])

The same reaction in each source database:
- BiGG SAOR: Nicotinamide adenine dinucleotide + S-acetoin = Nicotinamide adenine dinucleotide - reduced + Diacetyl C4H6O2
- KEGG R09078 ((S)-acetoin:NAD+ oxidoreductase): Diacetyl + NADH + H+ <=> (S)-Acetoin + NAD+
- MetaCyc RXN-11032: (S)-acetoin + NAD+ <= diacetyl + NADH + H+
- Rhea 27286: (S)-acetoin + NAD(+) = diacetyl + NADH + H(+)
